Glutamic acid and Glutamine metabolism ( Glutamic acid and Glutamine metabolism )

Organism: Homo sapiens
Source: INOH (Pathway Commons 12) MI0035732; GO: glutamate metabolic process (GO:0006536)

Sub-pathways:
- NAD+ + L-Glutamic acid + H2O = NADH + 2-Oxo-glutaric acid + NH3 ( Glutamic acid and Glutamine metabolism ) (followed by: ; ; )
- L-Alanine + 2-Oxo-glutaric acid = Pyruvic acid + L-Glutamic acid ( Glutamic acid and Glutamine metabolism ) (followed by: ; )
- ATP + L-Glutamic acid + NH3 = ADP + L-Glutamine + Orthophosphate ( Glutamic acid and Glutamine metabolism ) (followed by: ; ; )
- L-Glutamine + H2O = L-Glutamic acid + NH3 ( Glutamic acid and Glutamine metabolism ) (followed by: ; ; )
- NAD+ + Succinate semialdehyde + H2O = NADH + Succinic acid ( Glutamic acid and Glutamine metabolism )
- 2-Oxo-glutaric acid + 4-Amino-butanoic acid = L-Glutamic acid + Succinate semialdehyde ( Glutamic acid and Glutamine metabolism )

Steps in order:

Reaction 1: Ligation
Equation: ATP + L-Glutamic acid + L-Cysteine → Orthophosphate + 5-L-Glutamyl-cysteine + ADP
Takes place in: cell
Catalysed by: GCLC | GCLM
Where:
  5-L-Glutamyl-cysteine = L-gamma-glutamyl-L-cysteine
Next: step 2

Reaction 2: Ligation
Equation: 5-L-Glutamyl-cysteine + Glycine + ATP → Glutathione + Orthophosphate + ADP
Takes place in: cell
Catalysed by: GSS
Next: step 3

Reaction 3: Oxidation/reduction
Equation: 2 Glutathione + NADP+ → Glutathione disulfide + NADPH
Takes place in: cell
Catalysed by: GSR

Reaction 4: Lyase process
Equation: L-Glutamic acid → 4-Amino-butanoic acid + CO2
Takes place in: cell
Catalysed by: GAD2 | GAD1
Where:
  4-Amino-butanoic acid = gamma-aminobutyric acid

Reaction 5: Ligation
Equation: 2 H2O + CO2 + ATP + L-Glutamine → ADP + Carbamoyl phosphate + Orthophosphate + L-Glutamic acid
Takes place in: cell
Catalysed by: CAD

Reaction 6: Ligation
Equation: L-Glutamine + ATP + tRNA(Gln) → AMP + L-Glutaminyl-tRNA(Gln) + Pyrophosphate
Takes place in: cell
Catalysed by: QARS (QARS1)
Where:
  L-Glutaminyl-tRNA(Gln) = Gln-tRNA(Gln)

Reaction 7: Ligation
Equation: tRNA(Glu) + L-Glutamic acid + ATP → AMP + L-Glutamyl-tRNA(Glu) + Pyrophosphate
Takes place in: cell
Catalysed by: EPRS (EPRS1)
Where:
  L-Glutamyl-tRNA(Glu) = Glu-tRNA(Glu)

Reaction 8: Ligation
Equation: NH3 + H2O + CO2 + 2 ATP → Orthophosphate + Carbamoyl phosphate + 2 ADP
Takes place in: cell
Catalysed by: CPS1

Members (sub-pathways included) (19): ABAT, ALDH5A1, CAD, CPS1, EPRS1, GAD1, GAD2, GCLC, GCLM, GLS, GLS2, GLUD1, GLUD2, GLUL, GPT, GPT2, GSR, GSS, QARS1